Caption: Metabolic pathways of l-lysine. l-Lysine is metabolized either through the saccharopine pathway (purple arrows) or the pipecolic acid pathway (green arrows). The two nitrogen atoms from lysine are colored in purple and green to enable atom tracing, but this distinction is lost in metabolites accessible to both pathways (i.e., pipecolic acid to α-ketoadipic acid). Adapted from Crowther et al. [].
Paper: The Role of Amino Acids in Neurotransmission and Fluorescent Tools for Their Detection. Rochelin Dalangin, et al. Int J Mol Sci. 2020 Sep;21(17):6197. PMC7503967, F2
Pathway figure: Metabolic pathways of l-lysine
